Pathway figure: The proposed mechanism for adipocyte-mediated insulin resistance in human obesity, illustrating the central role of interferon gamma
Paper: Interferon gamma mediates the reduction of adipose tissue regulatory T cells in human obesity. David Bradley, et al. Nat Commun. 2022;13:5606. PMC9509397, F6

Caption: Obese adipocytes acquire increased antigen presenting capability leading to an increase in CD4 + Th1 cells in AT that produce IFNγ. Increased IFNγ suppresses Treg differentiation and enhances Treg exhaustion, augments adipocyte MHCII pathway which is not common to other cytokines, and attenuates adipocyte mitochondrial function and fatty acid flux to create an escalating cycle of inflammation and insulin resistance. Exhaustion features in human Tregs include increased expression of inhibitory co-receptors and markers of apoptosis and suppressed LKB1.
